One subsystem of Casini2022 - genome scale metabolic model (iMTD22IC) of Methanothermobacter thermautotrophicus Delta H (BioModels MODEL2211290001), a genome-scale metabolic model of Methanothermobacter thermautotrophicus str. Delta H: 1 reaction and 1 gene.

reaction | equation | compartment | EC | gene rule | PMID
MetE: Methionine Synthase | 5-Methyl-H4MPT, 5-Methyl-5,6,7,8-tetrahydromethanopterin + L-Homocysteine <-> 5,6,7,8-Tetrahydromethanopterin, tetrahydromethanopterin, THMPT + L-Methionine | cytosol | 2.1.1.14 | ISG35_03620 | -

Subsystem: Amino Acids (Methionine)